MNXR161456: Phospholipid: diacylglycerol acyltransferase (16:1(9Z)/14:0/16:0)

Reaction: 1,2-Diacyl-sn-glycerol(16:1(9Z)/14:0) (MNXM1091519) + Phosphatidylcholine(18:1(9Z)/16:0) (MNXM1093763) = 1-18:1(9Z)-2-lysophosphatidylcholine (MNXM1091652) + Triacylglycerol (16:1(9Z)/14:0/16:0) (MNXM1094186)
Not balanced or not checked.
Compounds:
- 1,2-Diacyl-sn-glycerol(16:1(9Z)/14:0) (MNXM1091519; biggM:12dgr1619Z140)
- Phosphatidylcholine(18:1(9Z)/16:0) (MNXM1093763; biggM:pc1819Z160)
- 1-18:1(9Z)-2-lysophosphatidylcholine (MNXM1091652; biggM:1agpc181)
- Triacylglycerol (16:1(9Z)/14:0/16:0) (MNXM1094186; biggM:tag1619Z140160)

The same reaction in each source database:
- BiGG PLDAGAT_HDE_MYRS_PALM_PC_5_c (Phospholipid: diacylglycerol acyltransferase (16:1(9Z)/14:0/16:0)): 1-18:1(9Z)-2-lysophosphatidylcholine + Triacylglycerol (16:1(9Z)/14:0/16:0) = 1,2-Diacyl-sn-glycerol(16:1(9Z)/14:0) + Phosphatidylcholine(18:1(9Z)/16:0)
